BAT5, probable sodium/metabolite cotransporter BASS5 (Arabidopsis thaliana)

Lipid-related gene in the LIPID MAPS Proteome Database (LMP011051). Gene ID 826811. UniProt F4JPW1.

Synonyms: BASS5; BAT5; bile acid transporter 5; BILE ACID:SODIUM SYMPORTER FAMILY PROTEIN 5; F16J13.100; F16J13_100
Alternate names: probable sodium/metabolite cotransporter BASS5
Summary: Required for the biosynthesis of methionine-derived glucosinolates. Involved in the transport of 2-keto acids between chloroplasts and the cytosol.
Disruption Phenotype: No visible phenotype under normal growth conditions, but plants contain reduced levels of aliphatic glucosinolates. {ECO:0000269 PubMed:19542295, ECO:0000269 PubMed:19633020}.
Function: Plastidic transporter involved in the biosynthesis of aliphatic glucosinolates by translocating the biosynthetic intermediates of Met-derived glucosinolates across chloroplast membranes. Transports short chain (C2) alpha-keto acids, such as 4-methylsulfanyl-2-oxobutanoic acid, from the cytosol to the chloroplast where they are subjected to chain elongation cycles. Functions also in the transport of chain-elongated (C3 to C8) Met derivatives from the chloroplast to the cytosol. Does not seem to be involved in the transport of indole-derived glucosinolates. {ECO:0000269 PubMed:19542295, ECO:0000269 PubMed:19633020}.
Induction: By wounding and methyl jasmonate (MeJa). Down-regulated by salicylic acid (SA). {ECO:0000269 PubMed:19542295}.
Similarity: Belongs to the bile acid:sodium symporter (BASS) (TC 2.A.28) family. {ECO:0000305}.
Subcellular Location: Membrane {ECO:0000305 PubMed:19542295}; Multi-pass membrane protein {ECO:0000305 PubMed:19542295}. Plastid, chloroplast envelope {ECO:0000305 PubMed:19542295}.
Tissue Specificity: Widely expressed. {ECO:0000269 PubMed:19542295}.
Reactome pathways: SLC-mediated transmembrane transport; Transmembrane transport of small molecules; Transport of glucose and other sugars, bile salts and organic acids, metal ions and amine compounds
GO function: bile acid:sodium symporter activity (IEA); transporter activity (IMP)
GO process: glucosinolate biosynthetic process (IMP); glucosinolate biosynthetic process from homomethionine (IMP); response to jasmonic acid (IEP); response to wounding (IDA)
GO component: chloroplast envelope (IMP); integral component of membrane (IEA); plastid (IDA)
Domains: Bile acid:sodium symporter/arsenical resistance protein Acr3